Pathway figure: Diagram that illustrates the in situ flow of downregulated proteins (mark in green) in early development as a consequence of cAMP stimulation
Paper: Proteomic and Transcriptomic Profiling Identifies Early Developmentally Regulated Proteins in Dictyostelium Discoideum. Óscar González-Velasco, et al. Cells. 2019 Oct;8(10):1187. PMC6830349, F3
Text mining of the figure suggests these Homo sapiens genes: AOAH, SCD, ACLY, LACTB, GTPBP4, CLOCK, PISD, GRWD1, GFM1, GATB, PITRM1

Caption: Diagram that illustrates the in situ flow of downregulated proteins (mark in green) in early development as a consequence of cAMP stimulation. Novel early developmentally regulated proteins are in bold. Arrows indicate direct interactions or contiguous proteins in a signaling/enzymatic cascade, whereas dotted arrows indicate they are part of the same signaling pathway or biological process but not contiguously.
